Biosynthesis of Miuraenamide A in Paraliomyxa  miuraensis SMH-27-4

Organism: Paraliomyxa  miuraensis SMH-27-4 (NCBI taxon 376150)
Biosynthetic class: NRPS, Type I; PKS, Type I
Locus: JAOVZF010000162.1, positions 281938-349214. Evidence linking the locus to the compound: Heterologous expression [PMID 36985787, doi:10.3390/molecules28062815]
Annotation: completeness partial, quality high, entry pending.

Compounds
- Miuraenamide A: C34H42BrN3O7, 683.2206 Da; class Depsipeptide; SMILES CC1CC/C(=C/CCCC(=O)NC(C(=O)N(C(C(=O)N/C(=C(\C2=CC=CC=C2)/OC)/C(=O)O1)CC3=CC(=C(C=C3)O)Br)C)C)/C; bioactivity: antifungal at 0.4 µg/mL, antibacterial, other at 9.0 nanomolar; structure evidence: NMR [doi:10.1038/ja.2006.55]; database ids npatlas:NPA018672

Genes, in cluster order
- OEB96_38825 (MCX4246632.1): cytochrome P450. predicted role: biosynthetic, additional; domains p450
- OEB96_38830 (MCX4246633.1): M4 family metallopeptidase
- OEB96_38835 (MCX4246634.1): hypothetical protein
- OEB96_38840 (MCX4246635.1): DUF4398 domain-containing protein
- OEB96_38845 (MCX4246636.1): OmpA family protein
- OEB96_38850 (MCX4246637.1): hypothetical protein
- OEB96_38855 (MCX4246638.1): OmpA family protein
- OEB96_38860 (MCX4246639.1): FHA domain-containing protein
- OEB96_38865 (MCX4246640.1): class I SAM-dependent methyltransferase. predicted role: biosynthetic, additional
- OEB96_38870 (MCX4246641.1): cupin-like domain-containing protein
- OEB96_38875 (MCX4246642.1): SDR family NAD(P)-dependent oxidoreductase. predicted role: biosynthetic; domain order ACP - PKS_KS(Hybrid-KS) - PKS_AT - PKS_AT - PKS_KR - ACP - PKS_KS(Hybrid-KS) - PKS_AT - PKS_DH - PKS_ER - PKS_KR - PKS_PP
- OEB96_38880 (MCX4246643.1): SDR family NAD(P)-dependent oxidoreductase. predicted role: biosynthetic; domain order PKS_KS(Hybrid-KS) - PKS_AT - PKS_DH - PKS_KR - PKS_PP - PKS_KS(Modular-KS) - PKS_AT - PKS_DH - PKS_ER - PKS_KR - PKS_PP
- OEB96_38885 (MCX4246644.1): mechanosensitive ion channel family protein
- OEB96_38890 (MCX4246645.1): hemopexin repeat-containing protein
- OEB96_38895 (MCX4246646.1): heavy metal translocating P-type ATPase. predicted role: other
- OEB96_38900 (MCX4246647.1): hypothetical protein
- OEB96_38905 (MCX4246648.1): hypothetical protein
- OEB96_38910 (MCX4246649.1): amino acid adenylation domain-containing protein. predicted role: biosynthetic; domain order Condensation_LCL - AMP-binding - PCP - Condensation_LCL - AMP-binding - nMT - PCP - Epimerization - TIGR01720 - Condensation_DCL - AMP-binding - PCP - Epimerization - TIGR01720 - Condensation_DCL
- OEB96_38915 (MCX4246650.1): 5'-nucleotidase C-terminal domain-containing protein. predicted role: biosynthetic, additional
- OEB96_38920 (MCX4246651.1): YcjF family protein
- OEB96_38925 (MCX4246652.1): thioesterase domain-containing protein. predicted role: biosynthetic, additional; domain order Thioesterase
- OEB96_38930 (MCX4246653.1): hypothetical protein
- OEB96_38935 (MCX4246654.1): PEP/pyruvate-binding domain-containing protein. predicted role: biosynthetic, additional; domains PPDK_N
- OEB96_38940 (MCX4246655.1): heavy metal translocating P-type ATPase. predicted role: other
- OEB96_38945 (MCX4246656.1): FAD-dependent oxidoreductase. predicted role: biosynthetic, additional; domains FMO-like, Pyr_redox_2

References: PMID 36985787, doi:10.3390/molecules28062815, doi:10.1038/ja.2006.55, doi:10.1038/s41598-019-46282-w